Text mining of the figure suggests these Homo sapiens genes: SPG7, FADD, TAB2, MAP3K7, NR2C2, IKBKG, CHUK, IKBKB, IKBKE, TBK1, ADSL

Caption: Representative circular RNAs play a biological role in the modulation of the IMD signaling pathway. The PGRP receptor recognizes various bacterial components and induces a downstream signaling cascade.
Paper: The Potential Biological Roles of Circular RNAs in the Immune Systems of Insects to Pathogen Invasion. Muhammad Nadeem Abbas, et al. Genes (Basel). 2023 Apr;14(4). PMC10137924, F3
Pathway figure: Representative circular RNAs play a biological role in the modulation of the IMD signaling pathway
